Regulon: ArgR regulon
Organism: Arthrobacter aurescens TC1
Source: RegPrecise 3
Regulator type: Transcription factor
Regulation mode: repressor (activator)
Size: 8 genes in 1 operons
Method: comparative genomics reconstruction; positions are relative to the first gene's start codon
Biological process: Arginine biosynthesis
Effector: Arginine
Regulator family: ArgR
Regulator locus tag: AAur_1636
Regulog: ArgR - Micrococcineae

Regulated operons:
Operon argC-argJ-argB-argD-argF-argR-argG-argH
  Site: ATGCATAAATATCGGA at -48 (score 4.1)
  argC (AAur_1631): N-acetyl-gamma-glutamyl-phosphate reductase (EC 1.2.1.38)
  argJ (AAur_1632): Glutamate N-acetyltransferase (EC 2.3.1.35) / N-acetylglutamate synthase (EC 2.3.1.1)
  argB (AAur_1633): Acetylglutamate kinase (EC 2.7.2.8)
  argD (AAur_1634): Acetylornithine aminotransferase (EC 2.6.1.11) / N-succinyl-L,L-diaminopimelate aminotransferase (EC 2.6.1.17)
  argF (AAur_1635): Ornithine carbamoyltransferase (EC 2.1.3.3)
  argR (AAur_1636): Arginine metabolism transcriptional regulator ArgR, ArgR family
  argG (AAur_1637): Argininosuccinate synthase (EC 6.3.4.5)
  argH (AAur_1638): Argininosuccinate lyase (EC 4.3.2.1)
